Compound: 3',5'-Cyclic IMP
KEGG compound C00943
Also called: Inosine 3',5'-cyclic monophosphate

Properties:
- Formula: C10H11N4O7P
- Exact mass: 330.0365
- Mol weight: 330.19

Reactions:
- 3',5'-Cyclic AMP + H2O <=> 3',5'-Cyclic IMP + Ammonia (R11619, EC 3.5.4.46)

Classification:
- Compounds with biological roles > Nucleic acids > Cyclic nucleotides > 3',5'-Cyclic nuclcleotides

Cross-references:
- PubChem: 4195
- ChEBI: 27541
- PDB-CCD: 6SW[PDBj]
- J-GLOBAL: J216.188E
